Reaction: Inosine <-> Inosine (SABIO-RK)

Homo sapiens: enzyme, SLC28A3 (Q9HAS3). Source: Identification and functional characterization of variants in human concentrative nucleoside transporter 3, hCNT3 (SLC28A3), arising from single nucleotide polymorphisms in coding regions of the hCNT3 gene (PMID 15861042).
  Inosine => Inosine
  Inosine => Inosine; recombinant; pH 7.4, 20 °C; concentration(Inosine) 5e-07 to 0.0001 M, Km(Inosine) 2.1e-06 ± 6e-07 M, Vmax 2.9e-08 ± 1.9e-09 mol s^-1 g^-1
Homo sapiens:
  Inosine => Inosine; rate law Michaelis-Menten; recombinant; pH 7.5, 20 °C; Km(Inosine) 5.25e-05 ± 1.26e-05 M, concentration(Inosine) 0 to 0.001 M